Lipopolysaccharide biosynthesis in Escherichia fergusonii (strain ATCC 35469 / DSM 13698 / CCUG 18766 / IAM 14443 / JCM 21226 / LMG 7866 / NBRC 102419 / NCTC 12128 / CDC 0568-73)

Class: Bacterial outer membrane biogenesis

Member: Bifunctional polymyxin resistance protein ArnA, gene arnA (EFER_0914), UniProt B7LM76, EC 2.1.2.13, 1.1.1.305
  UDP-alpha-D-glucuronate + NAD(+) = UDP-beta-L-threo-pentopyranos-4-ulose + CO2 + NADH [RHEA:24702]
  UDP-4-amino-4-deoxy-beta-L-arabinose + (6R)-10-formyltetrahydrofolate = UDP-4-deoxy-4-formamido-beta-L-arabinose + (6S)-5,6,7,8-tetrahydrofolate + H(+) [RHEA:24706]
  Evidence for the pathway: by sequence model
Member: UDP-4-amino-4-deoxy-L-arabinose--oxoglutarate aminotransferase, gene arnB (EFER_0916), UniProt B7LM78, EC 2.6.1.87
  UDP-4-amino-4-deoxy-beta-L-arabinose + 2-oxoglutarate = UDP-beta-L-threo-pentopyranos-4-ulose + L-glutamate [RHEA:24710]
  Cofactors: pyridoxal 5'-phosphate
  Function: Catalyzes the conversion of UDP-4-keto-arabinose (UDP-Ara4O) to UDP-4-amino-4-deoxy-L-arabinose (UDP-L-Ara4N). The modified arabinose is attached to lipid A and is required for resistance to polymyxin and cationic antimicrobial peptides.
  Evidence for the pathway: by sequence model
Member: Undecaprenyl-phosphate 4-deoxy-4-formamido-L-arabinose transferase, gene arnC (EFER_0915), UniProt B7LM77, EC 2.4.2.53
  UDP-4-deoxy-4-formamido-beta-L-arabinose + di-trans,octa-cis-undecaprenyl phosphate = 4-deoxy-4-formamido-alpha-L-arabinopyranosyl di-trans,octa-cis-undecaprenyl phosphate + UDP [RHEA:27722]
  Location: Cell inner membrane; Multi-pass membrane protein
  Function: Catalyzes the transfer of 4-deoxy-4-formamido-L-arabinose from UDP to undecaprenyl phosphate. The modified arabinose is attached to lipid A and is required for resistance to polymyxin and cationic antimicrobial peptides.
  Evidence for the pathway: by sequence model
Member: Probable 4-deoxy-4-formamido-L-arabinose-phosphoundecaprenol deformylase ArnD, gene arnD (EFER_0913), UniProt B7LM75, EC 3.5.1.n3
  4-deoxy-4-formamido-alpha-L-arabinopyranosyl di-trans,octa-cis-undecaprenyl phosphate + H2O = 4-amino-4-deoxy-alpha-L-arabinopyranosyl di-trans,octa-cis-undecaprenyl phosphate + formate [RHEA:27734]
  Evidence for the pathway: by sequence model
Member: Probable 4-amino-4-deoxy-L-arabinose-phosphoundecaprenol flippase subunit ArnE, gene arnE (EFER_0911), UniProt B7LM73
  Location: Cell inner membrane; Multi-pass membrane protein
  Function: Translocates 4-amino-4-deoxy-L-arabinose-phosphoundecaprenol (alpha-L-Ara4N-phosphoundecaprenol) from the cytoplasmic to the periplasmic side of the inner membrane.
  Evidence for the pathway: by sequence model
Member: Probable 4-amino-4-deoxy-L-arabinose-phosphoundecaprenol flippase subunit ArnF, gene arnF (EFER_0910), UniProt B7LM72
  Location: Cell inner membrane; Multi-pass membrane protein
  Function: Translocates 4-amino-4-deoxy-L-arabinose-phosphoundecaprenol (alpha-L-Ara4N-phosphoundecaprenol) from the cytoplasmic to the periplasmic side of the inner membrane.
  Evidence for the pathway: by sequence model
Member: 2-dehydro-3-deoxyphosphooctonate aldolase, gene kdsA (EFER_1746), UniProt B7LSH5, EC 2.5.1.55
  D-arabinose 5-phosphate + phosphoenolpyruvate + H2O = 3-deoxy-alpha-D-manno-2-octulosonate-8-phosphate + phosphate [RHEA:14053]
  Location: Cytoplasm
  Evidence for the pathway: by sequence model
Member: 3-deoxy-manno-octulosonate cytidylyltransferase, gene kdsB (EFER_1062), UniProt B7LN80, EC 2.7.7.38
  3-deoxy-alpha-D-manno-oct-2-ulosonate + CTP = CMP-3-deoxy-beta-D-manno-octulosonate + diphosphate [RHEA:23448]
  Location: Cytoplasm
  Evidence for the pathway: by sequence model
